MNXR169636: reaction in the MetaNetX namespace

Reaction: N-retinylidene-N-retinylethanolamine + a 1,2-diacyl-sn-glycero-3-phosphate + H(+) = N-retinylidene-N-retinylphosphatidylethanolamine + H2O
Mass and charge balanced.

The same reaction in each source database:
- Rhea 51200: N-retinylidene-N-retinylethanolamine + a 1,2-diacyl-sn-glycero-3-phosphate + H(+) = N-retinylidene-N-retinylphosphatidylethanolamine + H2O
